EC 2.4.1.341: alpha-1,2-colitosyltransferase

Reaction catalysed:
- GDP-beta-L-colitose + beta-D-galactosyl-(1->3)-N-acetyl-D-glucosamine = alpha-L-colitosyl-(1->2)-beta-D-galactosyl-(1->3)-N-acetyl-D-glucosamine + GDP + H(+)
Comments:
- The enzyme, characterized from the bacterium Escherichia coli O55:H7, participates in the biosynthesis of an O-antigen.
- The reaction involves anomeric inversion, and does not require any metal ions.
- The enzyme is highly specific toward the acceptor, exclusively recognizing lacto-N-biose, but can accept GDP-L-fucose as the donor with almost the same activity as with GDP-beta-L-colitose.
Class: Transferases (EC 2.-.-.-) > Glycosyltransferases (EC 2.4.-.-) > Hexosyltransferases (EC 2.4.1.-)
Rhea reactions: GDP-beta-L-colitose + beta-D-galactosyl-(1->3)-N-acetyl-D-glucosamine = alpha-L-colitosyl-(1->2)-beta-D-galactosyl-(1->3)-N-acetyl-D-glucosamine + GDP + H(+) (RHEA:49412)
Pathways recorded on its proteins:
- Bacterial outer membrane biogenesis; LPS O-antigen biosynthesis (1)

Swiss-Prot proteins (1 in 1 organisms):
- Escherichia coli: wbgN (Q8VQ46)
